Pathway figure: Model for a two-phase cellular defense against VLP-delivered pDNA
Paper: Role for Centromeric Heterochromatin and PML Nuclear Bodies in the Cellular Response to Foreign DNA. Cleo L. Bishop, et al. Mol Cell Biol. 2006 Apr;26(7):2583-2594. PMC1430340, F6
Possible Homo sapiens genes, matched automatically to the figure's text: PARTICL, PRDX2, TMED7, LINC01194, ARIH1, IFNA1

Caption: Model for a two-phase cellular defense against VLP-delivered pDNA. Hypothetical stages in the response of cells to invasion by foreign genes are given. The sequence of events is derived from the data presented, with the exception of the order of events for activation and repositioning of transgenes in the presence of TSA, since it is not known which occurs first. The locations and relative positions of VLP and cellular components shown are schematic representations derived from fluorescence data. Transgene expression status is based on luciferase assay data. Inhibition of HDAC activity can attenuate the IFN antiviral pathway (); therefore, the effect of IFN-α treatment on TSA-mediated transgene activation has not been determined.
